Organism: Homo sapiens
Category: Metabolite Pathway / Drug Action

## Compounds and other labels in the diagram
Bilastine

Pathway: Bilastine Drug Metabolism Action Pathway (SMP0144726, PW146394)